Pathway figure: Current knowledge and challenges associated with targeted delivery of neurotrophic factors into the central nervous system: focus on available approaches
Paper: Current knowledge and challenges associated with targeted delivery of neurotrophic factors into the central nervous system: focus on available approaches. Gozal Bahlakeh, et al. Cell Biosci. 2021;11:181. PMC8507154, F4

Caption: CNTF signaling pathway. CNTF/CNTFR induces the MAPK and JAK/STAT pathways to inhibit cell death. JAK/STAT pathway is recruited via CNTF to induce proliferation, gliogenesis, and axonal regeneration
